Organism: Homo sapiens
Source: UniProt location, location

Members (104):
ADRA1A, ADRA1B, AKAP6, ALOX5, ALOX5AP, AMBP, ATP2A3, BCL2, BCL2L1, BCL2L10, BROX, CCND1, CCND2, CCNI, CDK4, CEPT1, CLIC1, CNEP1R1, CTDNEP1, DHX37, DISP3, DNAJB12, DNAJB14, DNAJC1, DTL, EGFR, EI24, ERBIN, GCHFR, GNAQ, H2BW1, HAX1, IL15RA, INTS1, INTS2, INTS5, LPIN1, LTC4S, LYPLA1, MACO1, MTDH, MYOF, MYORG, NDC1, NLRP6, NOC4L, NPIPA1, NSMF, NUP107, NUP153
NUP155, NUP205, NUP210, NUP210L, NUP35, NUP42, NUP50, NUP54, NUP58, NUP85, NUP93, NUP98, OSBPL3, OSBPL8, PAFAH1B1, PLCB1, POM121, POM121C, PRICKLE1, PRICKLE2, PTGDS, QRICH2, QSOX2, RANBP2, RBM15, RRP12, SENP2, SEPHS1, SHISA5, SLC22A3, SLC30A1, SLC52A3, SORT1, SPATA46, SUMO1, TEX2, TMC6, TMC8, TMCO5A, TMEM147, TMEM168, TMEM176B, TMEM18, TMEM38A, TMEM97, TOR1A, TOR1AIP2, TOR1B, TPR, TUG1
TXLNG, VAPA, WDFY3, ZNF354C

Category: Nucleus membrane